Promising low-molecular weight compounds from mushrooms target key signaling pathways in cancer
The Inclusion of Dietary and Medicinal Mushrooms into Translational Oncology: Pros and Cons at the Molecular Level. Yulia Kirdeeva, et al. Int J Mol Sci. 2026 Feb;27(3). PMC12897983, F7

Promising low-molecular weight compounds from mushrooms target key signaling pathways in cancer. The description is given in the text. Abbreviations: BA—betulinic acid, GA—ganoderic acid, Anq—antroquinonol

Automatic matches of the figure's words to Homo sapiens gene names (unchecked): MTOR, CTNNB1, CDK4, STAT3, FAS, BAX, BRCA1, BRCA2, BCL2, PARP1, ATF4
